ARL8B: pathway-derived functional interactions
Reactome functional interaction network. Organism: Homo sapiens.

- ARL8B is acted on by [expression control] CTCF.